LHX5 (Homo sapiens): relations recorded in Comparative Toxicogenomics Database

LHX5 is affected by acrylamide [PMID 32763439]; benzo[a]pyrene [PMID 27901495, 32234424]; bis(2-ethylhexyl) phthalate [PMID 31163220]; carbamazepine [PMID 25979313]; diazinon [PMID 22964155]; trichostatin A [PMID 15901671, 24935251].